Regulatory mechanisms of macrophage-colony stimulating factor (M-CSF) and receptor activator of nuclear factor kappa B, ligand (RANKL) induced osteoblast differentiation and survival
Roles of Cyclic AMP Response Element Binding Activation in the ERK1/2 and p38 MAPK Signalling Pathway in Central Nervous System, Cardiovascular System, Osteoclast Differentiation and Mucin and Cytokine Production. Yasuhiko Koga, et al. Int J Mol Sci. 2019 Mar;20(6):1346. PMC6470985, F2

Regulatory mechanisms of macrophage-colony stimulating factor (M-CSF) and receptor activator of nuclear factor kappa B, ligand (RANKL) induced osteoblast differentiation and survival. ERK1/2, p38 MAPK, BCAP, NFκB and CaMK IV are functioning downstream of the RANKL complex. While ERK1/2 induces cell survival and osteoclast differentiation under M-CSF and RANKL complex stimulation, p38 MAPK and CaMK IV activate c-Fos and NFATc1 for osteoclast differentiation mediated by CREB phosphorylation.

Text mining of the figure suggests these Homo sapiens genes: TNFRSF11A, CAMK1D, CAMK4, CAMK2A, CAMK2B, CREB3L3, CAMK2D, CAMK2G, CAMK1, CSF1R, FOS, CREB3, CREB1, TNFSF11, CAMK1G, TRAF6, ATF1, CREB3L2, PIK3R6, CREB3L1, CREB5, MAPK3, MAPK1, CSF1, MAP2K6, NFATC1, NFKB1, TNF, CREB3L4, REL, RELA, RELB, PIK3R5, PIK3R4, PIK3CA, PIK3CB, PIK3CD, PIK3CG, PIK3R3, AKT2, AKT3, AKT1, CREM, NFKB2, ATF2
